Transcriptional regulatory protein CreB (creB, b4398, UniProt P08368)

Organism: Escherichia coli K-12 MG1655
General function: transcription, DNA-templated
Specific function: Member of the two-component regulatory system CreC/CreB involved in catabolic regulation.

Gene Ontology:
Function: cytoplasm; DNA binding; identical protein binding; phosphorelay signal transduction system; regulation of transcription, DNA-templated; transcription, DNA-templated